Schematic depiction and overview of PI3K/AKT/PTEN signaling has been shown
Neuron Membrane Trafficking and Protein Kinases Involved in Autism and ADHD. Yasuko Kitagishi, et al. Int J Mol Sci. 2015 Feb;16(2):3095-3115. PMC4346882, Figure 3

Schematic depiction and overview of PI3K/AKT/PTEN signaling has been shown. Example molecules known to act on the PI3K/AKT/PTEN pathway are also shown. Arrowhead means stimulation whereas hammerhead represents inhibition. Note that some critical pathways have been omitted for clarity.

Text mining of the figure suggests these Homo sapiens genes: PTEN, TSC2, TSC1, MTOR, CTNNB1
